Reaction: dihydrochelirubine (MNXM1555) + Reduced flavin (MNXM728242) + O2 (MNXM735438) = Flavin (MNXM729101) + H2O (WATER)
Not balanced or not checked.

The same reaction in each source database:
- ModelSEED: O2 + Dihydrochelirubine + Reduced flavin = H2O + Flavin

Names: dihydrochelirubine 12-monooxygenase
EC numbers: 1.14.14.101 (dihydrochelirubine 12-monooxygenase)
Source identifiers: ModelSEED rxn47202
MetaNetX MNXR187325
